Organism: Homo sapiens
Source: CellChatDB, pathway

Members (5):
PLXNA1, PLXNA3, PLXNB3, SEMA5A, SEMA5B

Category: SEMA5